Gnaq (MGI:MGI:95776)
Organism: Mus musculus
Type: Gene Ontology causal activity model

Annotated activities:
- Gnaq has GTPase activity [author statement supported by traceable reference: PMID 9391157]
- Gnaq has alkylglycerophosphoethanolamine phosphodiesterase activity [sequence orthology: PMID 21812758]
- Gnaq acts causally upstream of or within developmental pigmentation [mutant phenotype: PMID 15322542]
- Gnaq acts causally upstream of or within neuron remodeling [mutant phenotype: PMID 9391157]
- Gnaq acts causally upstream of or within maternal behavior [mutant phenotype: PMID 15340067]
- Gnaq acts causally upstream of or within post-embryonic development [mutant phenotype: PMID 15340067]
- Gnaq acts causally upstream of or within G protein-coupled receptor signaling pathway [mutant phenotype: PMID 9687499]
- Gnaq acts causally upstream of or within forebrain neuron development [mutant phenotype: PMID 15340067]
- Gnaq acts causally upstream of or within regulation of melanocyte differentiation [mutant phenotype: PMID 15322542]
- Gnaq acts causally upstream of or within adenylate cyclase-activating G protein-coupled receptor signaling pathway [direct assay: PMID 10481072]
- Gnaq acts causally upstream of or within glutamate receptor signaling pathway [mutant phenotype: PMID 11438569]
- Gnaq acts causally upstream of or within heart development [mutant phenotype: PMID 9687499]
- Gnaq acts causally upstream of or within embryonic digit morphogenesis [genetic interaction: PMID 12077299]
- Gnaq acts causally upstream of or within action potential [mutant phenotype: PMID 10818132]
- Gnaq acts causally upstream of or within skeletal system development [mutant phenotype: PMID 9687499]
- Gnaq acts causally upstream of or within phospholipase C-activating dopamine receptor signaling pathway (occurs in corpus striatum) [genetic interaction: PMID 17194762]
- Gnaq has protein binding; input Drd1 [physical interaction: PMID 9016340]
- Gnaq has protein binding; input Adgrv1 [physical interaction: PMID 24191038]
Other statements:
- Gnaq (located in cell body) [direct assay: PMID 11685543]
- Gnaq (located in dendrite) [direct assay: PMID 11685543]
- Gnaq (located in membrane) [direct assay: PMID 9016340]
- Gnaq (part of heterotrimeric G-protein complex) [author statement supported by traceable reference: PMID 9391157]